One subsystem of Curated model of A. baumannii ATCC 19606 (BioModels MODEL2406250008), a genome-scale metabolic model of Acinetobacter baumannii ATCC 19606 = CIP 70.34 = JCM 6841: 1 reaction.

1. Sulfite:proton symporter
   External Sulfate [extracellular] + External H+ [extracellular] => Sulfate [cytoplasm] + H+ [cytoplasm]

Subsystem: SULFITE transport